MNXR151455: Cyclohexa-1,5-diene-1-carbonyl-CoA:acceptor oxidoreductase

Reaction: AH2 (MNXM1102421) + 2 ATP (MNXM3) + hydroxylamine (MNXM730229) = A (MNXM35) + 2 ADP (MNXM40333) + NH4(+) (MNXM729302) + 2 phosphate (MNXM9) + H2O (WATER)
Not balanced or not checked.
Compounds:
- AH2 (MNXM1102421; seedM:cpd11610)
- ATP (MNXM3; chebi:30616), C10H12N5O13P3, charge -4, SMILES NC1=NC=NC2=C1N=CN2[C@@H]1O[C@H](COP(=O)([O-])OP(=O)([O-])OP(=O)([O-])[O-])[C@@H](O)[C@H]1O
- hydroxylamine (MNXM730229; chebi:15429), H3NO, charge 0, SMILES [H]ON([H])[H]
- A (MNXM35; chebi:13193), H4*, charge 0, SMILES [H][*]([H])([H])[H]
- ADP (MNXM40333; chebi:456216), C10H12N5O10P2, charge -3, SMILES NC1=NC=NC2=C1N=CN2[C@@H]1O[C@H](COP(=O)([O-])OP(=O)([O-])[O-])[C@@H](O)[C@H]1O
- NH4(+) (MNXM729302; chebi:28938), H4N, charge 1, SMILES [H][N+]([H])([H])[H]
- phosphate (MNXM9; chebi:43474), HO4P, charge -2, SMILES [H]OP(=O)([O-])[O-]
- H2O (WATER; mnx:WATER), H2O, charge 0, SMILES [H]O[H]
EC numbers: 1.3.99.15 (Transferred entry: 1.3.7.8)

The same reaction in each source database:
- ModelSEED rxn05798 (Cyclohexa-1,5-diene-1-carbonyl-CoA:acceptor oxidoreductase; (aromatizing, ATP-forming)): H2O + 2 ADP + 2 Phosphate + NH3 + A = 2 ATP + Hydroxylamine + AH2
